Left side:
- CMP-5'-(N-acetyl-N-hydroxy-3-aminopropyl)phosphonate [CMP-5'-(N-acetyl-N-hydroxy-3-aminopropyl)phosphonate(2−)]: CHEBI:229208; formula C14H22N4O12P2, charge -2; SMILES CC(=O)N(O)CCCP(=O)([O-])OP(=O)([O-])OC[C@H]1O[C@@H](n2ccc(N)nc2=O)[C@H](O)[C@@H]1O
- H2O [water]: CHEBI:15377; formula H2O, charge 0; SMILES O
Right side:
- 3-(N-acetyl-N-hydroxy)aminopropylphosphonate [FR-900098(1−)]: CHEBI:229209; formula C5H11NO5P, charge -1; SMILES CC(=O)N(O)CCCP(=O)([O-])O
- CMP [cytidine 5'-monophosphate(2−)]: CHEBI:60377; formula C9H12N3O8P, charge -2; SMILES Nc1ccn([C@@H]2O[C@H](COP(=O)([O-])[O-])[C@@H](O)[C@H]2O)c(=O)n1
- H(+) [hydron]: CHEBI:15378; formula H, charge 1; SMILES [H+]
Reaction SMILES (left to right): CC(=O)N(O)CCCP(=O)([O-])OP(=O)([O-])OC[C@H]1O[C@@H](N2C=CC(N)=NC2=O)[C@H](O)[C@@H]1O.[H]O[H]>>CC(=O)N(O)CCCP(=O)([O-])O.NC1=NC(=O)N([C@@H]2O[C@H](COP(=O)([O-])[O-])[C@@H](O)[C@H]2O)C=C1.[H+]
Status: approved, chemically balanced.

Enzymes curated in Swiss-Prot (1 proteins, 1 organisms):
- Streptomyces rubellomurinus (strain ATCC 31215): frbI, CMP-5'-(N-acetyl-N-hydroxy-3-aminopropyl)phosphonate hydrolase (Q0ZQ40; physiological direction left-to-right; experimental; PMID:20142041)

Literature: PMID:20142041

These participants make up RHEA:78499: CMP-5'-(N-acetyl-N-hydroxy-3-aminopropyl)phosphonate + H2O = 3-(N-acetyl-N-hydroxy)aminopropylphosphonate + CMP + H(+)
Cross-references: MetaCyc RXN-15081
Comment: FR-900098 antibiotic is 3-(N-acetyl-N-hydroxy)aminopropylphosphonate (CHEBI:229209)
